a [SulM L-2,3-diaminopropanoate-carrier protein domain] (cpd48950) in ModelSEED biochemistry

formula C14H26N3O8PR2S, charge 0; SMILES *[NH2+][C@@H](COP(=O)([O-])OCC(C)(C)[C@@H](O)C(=O)NCCC(=O)NCCS)C(*)=O

MetaCyc SulM-NRPS-L-2-3-DAP-Domain

Formed in:
- a D-glutamyl-gamma-D-alanyl-N-sulfo-L-2,3-diaminopropanoyl-[SulM L-2,3-diaminopropanoate-carrier protein domain] <=> demethoxysulfazecin + a [SulM L-2,3-diaminopropanoate-carrier protein domain] (rxn57627)
Consumed in:
- (L-2,3-diaminopropanoatel)adenylate + a [SulM L-2,3-diaminopropanoate-carrier protein domain] <=> AMP + H+ + a L-2,3-diaminopropanoyl-[SulM L-2,3-diaminopropanoate-carrier protein domain] (rxn57962)